Reactive oxygen species (ROS) pathway in bamboo
Transcriptome and comparative gene expression analysis of Phyllostachys edulis in response to high light. Hansheng Zhao, et al. BMC Plant Biol. 2016;16:34. PMC4730629, Fig. 7

Generalized model of reactive oxygen species (ROS) pathway in bamboo. A large amount of high light (HL) produced an excess of excitation energy in the light reaction. Some of high energy maybe transferred to oxygen, thus generated toxic ROS. ROS can be detected by one of mechanisms, redox sensitive transcription factors. Phosphatidic acid and Ca2+ activate the serine/threonine protein kinase (OXI1). Then, the activation of OXI1 activated the mitogen-activated-protein kinase (MAPK) cascade (MAPK3/6) and these induced or activated short/mid-term response transcription factors that regulated the ROS-scavenging and related pathways. In the ROS-scavenging, main ROS enzymes, reaction equation and reaction location were listed in moso bamboo. Abbreviations: HL, high light; PSII, photosystem II; PSI, photosystem I; Chl, chlorophyll; PC, plastocyanin; Cyt, cytochrome; PQ, plastoquinone; 3PGA, 3-phosphoglycerate; RuBP, ribulose-1,5-biphosphate; ROS, reactive oxygen species; SOD, superoxide dismutase; APX, ascorbate peroxidase; MDAR, monodehydroascorbate reductase; GR, glutathione reductase; Cat, catalase; GPX, glutathione peroxidase; AOX, alternative oxidase; PrxR, peroxiredoxin; Trx, thioredoxins; GLR, glutaredoxin; chl, chloroplast; cyt, cytosol; mem, membrane; mit, mitochondria; nuc, nuclei; per, peroxisomes

Possible Homo sapiens genes, matched automatically to the figure's text: TF, ERF, MYB, CAT, PSS
